Hierarchy: Enzymes (part 3 of 31)
KEGG BRITE hierarchy ko01000

[1. Oxidoreductases]
      K18356 padI; phenylglyoxylate dehydrogenase beta subunit [EC:1.2.1.58]
      K18357 padE; phenylglyoxylate dehydrogenase gamma subunit [EC:1.2.1.58]
      K18358 padF; phenylglyoxylate dehydrogenase delta subunit [EC:1.2.1.58]
      K18359 padH; phenylglyoxylate dehydrogenase epsilon subunit [EC:1.2.1.58]
    1.2.1.59 glyceraldehyde-3-phosphate dehydrogenase (NAD(P)+) (phosphorylating)
      K00150 gap2, gapB; glyceraldehyde-3-phosphate dehydrogenase (NAD(P)+) (phosphorylating) [EC:1.2.1.59]
    1.2.1.60 5-carboxymethyl-2-hydroxymuconic-semialdehyde dehydrogenase
      K00151 hpaE, hpcC; 5-carboxymethyl-2-hydroxymuconic-semialdehyde dehydrogenase [EC:1.2.1.60]
    1.2.1.61 4-hydroxymuconic-semialdehyde dehydrogenase
    1.2.1.62 4-formylbenzenesulfonate dehydrogenase
      K19630 tsaC1; 4-formylbenzenesulfonate dehydrogenase [EC:1.2.1.62]
    1.2.1.63 6-oxohexanoate dehydrogenase
      K19962 chnE; 6-oxohexanoate dehydrogenase [EC:1.2.1.63]
    1.2.1.64 4-hydroxybenzaldehyde dehydrogenase (NAD+)
    1.2.1.65 salicylaldehyde dehydrogenase
      K00152 nahF; salicylaldehyde dehydrogenase [EC:1.2.1.65]
    1.2.1.67 vanillin dehydrogenase
      K21802 vdh; vanillin dehydrogenase [EC:1.2.1.67]
    1.2.1.68 coniferyl-aldehyde dehydrogenase
      K00154 E1.2.1.68; coniferyl-aldehyde dehydrogenase [EC:1.2.1.68]
      K12355 REF1; coniferyl-aldehyde dehydrogenase [EC:1.2.1.68]
    1.2.1.69 fluoroacetaldehyde dehydrogenase
    1.2.1.70 glutamyl-tRNA reductase
      K02492 hemA; glutamyl-tRNA reductase [EC:1.2.1.70]
    1.2.1.71 succinylglutamate-semialdehyde dehydrogenase
      K06447 astD; succinylglutamic semialdehyde dehydrogenase [EC:1.2.1.71]
    1.2.1.72 erythrose-4-phosphate dehydrogenase
      K03472 epd; D-erythrose 4-phosphate dehydrogenase [EC:1.2.1.72]
    1.2.1.73 sulfoacetaldehyde dehydrogenase
      K19699 safD; sulfoacetaldehyde dehydrogenase [EC:1.2.1.73]
    1.2.1.74 abieta-7,13-dien-18-al dehydrogenase
    1.2.1.75 malonyl-CoA reductase (malonate semialdehyde-forming)
      K14468 mcr; malonyl-CoA reductase / 3-hydroxypropionate dehydrogenase (NADP+) [EC:1.2.1.75 1.1.1.298]
      K15017 K15017; malonyl-CoA/succinyl-CoA reductase (NADPH) [EC:1.2.1.75 1.2.1.76]
    1.2.1.76 succinate-semialdehyde dehydrogenase (acylating)
      K15017 K15017; malonyl-CoA/succinyl-CoA reductase (NADPH) [EC:1.2.1.75 1.2.1.76]
      K15038 K15038; succinyl-CoA reductase [EC:1.2.1.76]
      K18119 sucD; succinate-semialdehyde dehydrogenase [EC:1.2.1.76]
    1.2.1.77 3,4-dehydroadipyl-CoA semialdehyde dehydrogenase (NADP+)
      K15514 boxD; 3,4-dehydroadipyl-CoA semialdehyde dehydrogenase [EC:1.2.1.77]
    1.2.1.78 2-formylbenzoate dehydrogenase
      K18275 phdK; 2-formylbenzoate dehydrogenase [EC:1.2.1.78]
    1.2.1.79 succinate-semialdehyde dehydrogenase (NADP+)
      K00135 gabD; succinate-semialdehyde dehydrogenase / glutarate-semialdehyde dehydrogenase [EC:1.2.1.16 1.2.1.79 1.2.1.20]
    1.2.1.80 long-chain acyl-[acyl-carrier-protein] reductase
      K14330 K14330; fatty aldehyde-generating acyl-ACP reductase [EC:1.2.1.80]
    1.2.1.81 sulfoacetaldehyde dehydrogenase (acylating)
      K15515 sauS; sulfoacetaldehyde dehydrogenase [EC:1.2.1.81]
    1.2.1.82 beta-apo-4'-carotenal dehydrogenase
      K17819 carD; beta-apo-4'-carotenal oxygenase [EC:1.2.1.82]
    1.2.1.83 3-succinoylsemialdehyde-pyridine dehydrogenase
      K19700 sap; 3-succinoylsemialdehyde-pyridine dehydrogenase [EC:1.2.1.83]
    1.2.1.84 alcohol-forming fatty acyl-CoA reductase (NADPH)
      K13356 FAR; alcohol-forming fatty acyl-CoA reductase [EC:1.2.1.84]
      K28138 acrB; alcohol-forming fatty acyl-CoA reductase [EC:1.2.1.84]
      K28139 fcrA; alcohol-forming fatty acyl-CoA reductase [EC:1.2.1.84]
    1.2.1.85 2-hydroxymuconate-6-semialdehyde dehydrogenase
      K10217 dmpC, xylG, praB; aminomuconate-semialdehyde/2-hydroxymuconate-6-semialdehyde dehydrogenase [EC:1.2.1.32 1.2.1.85]
    1.2.1.86 geranial dehydrogenase
      K17832 geoB; geranial dehydrogenase [EC:1.2.1.86]
    1.2.1.87 propanal dehydrogenase (CoA-propanoylating)
      K13922 pduP; propionaldehyde dehydrogenase [EC:1.2.1.87]
      K18366 bphJ, xylQ, nahO, tesF; acetaldehyde/propanal dehydrogenase [EC:1.2.1.10 1.2.1.87]
    1.2.1.88 L-glutamate gamma-semialdehyde dehydrogenase
      K00294 E1.2.1.88; 1-pyrroline-5-carboxylate dehydrogenase [EC:1.2.1.88]
      K13821 putA; RHH-type transcriptional regulator, proline utilization regulon repressor / proline dehydrogenase / delta 1-pyrroline-5-carboxylate dehydrogenase [EC:1.5.5.2 1.2.1.88]
    1.2.1.89 D-glyceraldehyde dehydrogenase (NADP+)
      K18128 gadh; D-glyceraldehyde dehydrogenase (NADP+) [EC:1.2.1.89]
    1.2.1.90 glyceraldehyde-3-phosphate dehydrogenase [NAD(P)+]
      K18978 gapN; glyceraldehyde-3-phosphate dehydrogenase [NAD(P)+] [EC:1.2.1.90]
    1.2.1.91 3-oxo-5,6-dehydrosuberyl-CoA semialdehyde dehydrogenase
      K02618 paaZ; oxepin-CoA hydrolase / 3-oxo-5,6-dehydrosuberyl-CoA semialdehyde dehydrogenase [EC:3.3.2.12 1.2.1.91]
    1.2.1.92 3,6-anhydro-alpha-L-galactose dehydrogenase
      K20548 ahgd; 3,6-anhydro-alpha-L-galactose dehydrogenase [EC:1.2.1.92]
    1.2.1.94 farnesal dehydrogenase
    1.2.1.95 L-2-aminoadipate reductase
      K00143 LYS2; L-2-aminoadipate reductase [EC:1.2.1.95]
    1.2.1.96 4-hydroxybenzaldehyde dehydrogenase (NADP+)
      K20199 pchA; 4-hydroxybenzaldehyde dehydrogenase (NADP+) [EC:1.2.1.96]
    1.2.1.97 3-sulfolactaldehyde dehydrogenase
      K28635 E1.2.1.97; 3-sulfolactaldehyde dehydrogenase [EC:1.2.1.97]
    1.2.1.98 2-hydroxy-2-methylpropanal dehydrogenase
      K20928 mpdC; 2-hydroxy-2-methylpropanal dehydrogenase [EC:1.2.1.98]
    1.2.1.99 4-(gamma-glutamylamino)butanal dehydrogenase
      K09472 puuC, aldH; 4-(gamma-glutamylamino)butanal dehydrogenase [EC:1.2.1.99]
    1.2.1.100 5-formyl-3-hydroxy-2-methylpyridine 4-carboxylic acid 5-dehydrogenase
      K18612 E1.2.1.100; 5-formyl-3-hydroxy-2-methylpyridine 4-carboxylic acid 5-dehydrogenase [EC:1.2.1.100]
    1.2.1.101 L-tyrosine reductase
      K00155 LNAA, LNBA; L-tyrosine reductase [EC:1.2.1.101]
    1.2.1.102 isopyridoxal dehydrogenase (5-pyridoxate-forming)
    1.2.1.103 [amino-group carrier protein]-6-phospho-L-2-aminoadipate reductase
      K05829 lysY, argC; [amino group carrier protein]-6-phospho-L-2-aminoadipate/5-phospho-L-glutamate reductase [EC:1.2.1.103 1.2.1.106]
    1.2.1.104 pyruvate dehydrogenase system
    1.2.1.105 2-oxoglutarate dehydrogenase system
    1.2.1.106 [amino-group carrier protein]-5-phospho-L-glutamate reductase
      K05829 lysY, argC; [amino group carrier protein]-6-phospho-L-2-aminoadipate/5-phospho-L-glutamate reductase [EC:1.2.1.103 1.2.1.106]
    1.2.1.107 glyceraldehyde-3-phosphate dehydrogenase (arsenate-transferring)
      K25224 gapdh; glyceraldehyde-3-phosphate dehydrogenase (arsenate-transferring) [EC:1.2.1.107]
    1.2.1.108 alcohol-forming fatty acyl-CoA reductase (NADH)
      K28384 FAR; alcohol-forming fatty acyl-CoA reductase (NADH) [EC:1.2.1.108]
  1.2.2 With a cytochrome as acceptor
    1.2.2.1 formate dehydrogenase (cytochrome)
  1.2.3 With oxygen as acceptor
    1.2.3.1 aldehyde oxidase
      K00157 AOX; aldehyde oxidase [EC:1.2.3.1]
    1.2.3.3 pyruvate oxidase
      K00158 spxB, poxL; pyruvate oxidase [EC:1.2.3.3]
    1.2.3.4 oxalate oxidase
      K28780 E1.2.3.4; oxalate oxidase [EC:1.2.3.4]
    1.2.3.5 glyoxylate oxidase
    1.2.3.6 pyruvate oxidase (CoA-acetylating)
    1.2.3.7 indole-3-acetaldehyde oxidase
      K11817 AAO1_2; indole-3-acetaldehyde oxidase [EC:1.2.3.7]
      K22417 AAO4; benzaldehyde dehydrogenase (NAD+) / indole-3-acetaldehyde oxidase [EC:1.2.1.28 1.2.3.7]
    1.2.3.8 pyridoxal oxidase
    1.2.3.9 aryl-aldehyde oxidase
    1.2.3.13 4-hydroxyphenylpyruvate oxidase
    1.2.3.14 abscisic-aldehyde oxidase
      K09842 AAO3; abscisic-aldehyde oxidase [EC:1.2.3.14]
    1.2.3.15 (methyl)glyoxal oxidase
      K20929 GLX; glyoxal/methylglyoxal oxidase [EC:1.2.3.15]
  1.2.4 With a disulfide as acceptor
    1.2.4.1 pyruvate dehydrogenase (acetyl-transferring)
      K00161 PDHA, pdhA; pyruvate dehydrogenase E1 component subunit alpha [EC:1.2.4.1]
      K00162 PDHB, pdhB; pyruvate dehydrogenase E1 component subunit beta [EC:1.2.4.1]
      K00163 aceE; pyruvate dehydrogenase E1 component [EC:1.2.4.1]
    1.2.4.2 oxoglutarate dehydrogenase (succinyl-transferring)
      K00164 OGDH, sucA; 2-oxoglutarate dehydrogenase E1 component [EC:1.2.4.2]
      K01616 kgd; multifunctional 2-oxoglutarate metabolism enzyme [EC:2.2.1.5 4.1.1.71 1.2.4.2 2.3.1.61]
    1.2.4.4 3-methyl-2-oxobutanoate dehydrogenase (2-methylpropanoyl-transferring)
      K00166 BCKDHA, bkdA1; 2-oxoisovalerate dehydrogenase E1 component subunit alpha [EC:1.2.4.4]
      K00167 BCKDHB, bkdA2; 2-oxoisovalerate dehydrogenase E1 component subunit beta [EC:1.2.4.4]
      K11381 bkdA; 2-oxoisovalerate dehydrogenase E1 component [EC:1.2.4.4]
  1.2.5 With a quinone or similar compound as acceptor
    1.2.5.1 pyruvate dehydrogenase (quinone)
      K00156 poxB; pyruvate dehydrogenase (quinone) [EC:1.2.5.1]
    1.2.5.2 aldehyde dehydrogenase (quinone)
    1.2.5.3 aerobic carbon monoxide dehydrogenase
      K03518 coxS; aerobic carbon-monoxide dehydrogenase small subunit [EC:1.2.5.3]
      K03519 coxM, cutM; aerobic carbon-monoxide dehydrogenase medium subunit [EC:1.2.5.3]
      K03520 coxL, cutL; aerobic carbon-monoxide dehydrogenase large subunit [EC:1.2.5.3]
  1.2.7 With an iron-sulfur protein as acceptor
    1.2.7.1 pyruvate synthase (ferredoxin)
      K00169 porA; pyruvate ferredoxin oxidoreductase alpha subunit [EC:1.2.7.1]
      K00170 porB; pyruvate ferredoxin oxidoreductase beta subunit [EC:1.2.7.1]
      K00171 porD; pyruvate ferredoxin oxidoreductase delta subunit [EC:1.2.7.1]
      K00172 porC, porG; pyruvate ferredoxin oxidoreductase gamma subunit [EC:1.2.7.1]
      K00189 vorG, porG; 2-oxoisovalerate/pyruvate ferredoxin oxidoreductase gamma subunit [EC:1.2.7.7 1.2.7.1]
      K03737 por, nifJ; pyruvate-ferredoxin/flavodoxin oxidoreductase [EC:1.2.7.1 1.2.8.1]
    1.2.7.3 2-oxoglutarate synthase
      K00174 korA, oorA, oforA; 2-oxoglutarate/2-oxoacid ferredoxin oxidoreductase subunit alpha [EC:1.2.7.3 1.2.7.11]
      K00175 korB, oorB, oforB; 2-oxoglutarate/2-oxoacid ferredoxin oxidoreductase subunit beta [EC:1.2.7.3 1.2.7.11]
      K00176 korD, oorD; 2-oxoglutarate ferredoxin oxidoreductase subunit delta [EC:1.2.7.3]
      K00177 korC, oorC; 2-oxoglutarate ferredoxin oxidoreductase subunit gamma [EC:1.2.7.3]
    1.2.7.4 anaerobic carbon monoxide dehydrogenase
      K00192 cdhA; anaerobic carbon-monoxide dehydrogenase, CODH/ACS complex subunit alpha [EC:1.2.7.4]
      K00198 cooS, acsA; anaerobic carbon-monoxide dehydrogenase catalytic subunit [EC:1.2.7.4]
    1.2.7.5 aldehyde ferredoxin oxidoreductase
      K03738 aor; aldehyde:ferredoxin oxidoreductase [EC:1.2.7.5]
    1.2.7.6 glyceraldehyde-3-phosphate dehydrogenase (ferredoxin)
      K11389 gapor; glyceraldehyde-3-phosphate dehydrogenase (ferredoxin) [EC:1.2.7.6]
    1.2.7.7 3-methyl-2-oxobutanoate dehydrogenase (ferredoxin)
      K00186 vorA; 2-oxoisovalerate ferredoxin oxidoreductase alpha subunit [EC:1.2.7.7]
      K00187 vorB; 2-oxoisovalerate ferredoxin oxidoreductase beta subunit [EC:1.2.7.7]
      K00188 vorD; 2-oxoisovalerate ferredoxin oxidoreductase delta subunit [EC:1.2.7.7]
      K00189 vorG, porG; 2-oxoisovalerate/pyruvate ferredoxin oxidoreductase gamma subunit [EC:1.2.7.7 1.2.7.1]
    1.2.7.8 indolepyruvate ferredoxin oxidoreductase
      K00179 iorA; indolepyruvate ferredoxin oxidoreductase, alpha subunit [EC:1.2.7.8]
      K00180 iorB; indolepyruvate ferredoxin oxidoreductase, beta subunit [EC:1.2.7.8]
      K04090 E1.2.7.8; indolepyruvate ferredoxin oxidoreductase [EC:1.2.7.8]
    1.2.7.10 oxalate oxidoreductase
      K19070 oorA; oxalate oxidoreductase subunit alpha [EC:1.2.7.10]
      K19071 oorB; oxalate oxidoreductase subunit beta [EC:1.2.7.10]
      K19072 oorD; oxalate oxidoreductase subunit delta [EC:1.2.7.10]
    1.2.7.11 2-oxoacid oxidoreductase (ferredoxin)
      K00174 korA, oorA, oforA; 2-oxoglutarate/2-oxoacid ferredoxin oxidoreductase subunit alpha [EC:1.2.7.3 1.2.7.11]
      K00175 korB, oorB, oforB; 2-oxoglutarate/2-oxoacid ferredoxin oxidoreductase subunit beta [EC:1.2.7.3 1.2.7.11]
    1.2.7.12 formylmethanofuran dehydrogenase
      K00200 fwdA, fmdA; formylmethanofuran dehydrogenase subunit A [EC:1.2.7.12]
      K00201 fwdB, fmdB; formylmethanofuran dehydrogenase subunit B [EC:1.2.7.12]
      K00202 fwdC, fmdC; formylmethanofuran dehydrogenase subunit C [EC:1.2.7.12]
      K00203 fwdD, fmdD; formylmethanofuran dehydrogenase subunit D [EC:1.2.7.12]
      K11261 fwdE, fmdE; formylmethanofuran dehydrogenase subunit E [EC:1.2.7.12]
  1.2.8 With a flavin or flavoprotein as acceptor
    1.2.8.1 pyruvate synthase (flavodoxin)
      K03737 por, nifJ; pyruvate-ferredoxin/flavodoxin oxidoreductase [EC:1.2.7.1 1.2.8.1]
      K28726 porA; pyruvate synthase (flavodoxin) subunit A [EC:1.2.8.1]
      K28727 porB; pyruvate synthase (flavodoxin) subunit B [EC:1.2.8.1]
      K28728 porC; pyruvate synthase (flavodoxin) subunit C [EC:1.2.8.1]
      K28729 porD; pyruvate synthase (flavodoxin) subunit D [EC:1.2.8.1]
    1.2.8.2 aldehyde dehydrogenase (FAD-independent)
      K07469 mop; aldehyde dehydrogenase (FAD-independent) [EC:1.2.8.2]
  1.2.98 With other, known, physiological acceptors
    1.2.98.1 formaldehyde dismutase
      K17067 mdo; formaldehyde dismutase / methanol dehydrogenase [EC:1.2.98.1 1.1.99.37]
      K17068 fdm; formaldehyde dismutase [EC:1.2.98.1]
  1.2.99 With unknown physiological acceptors
    1.2.99.6 carboxylate reductase
    1.2.99.8 glyceraldehyde dehydrogenase (FAD-containing)
      K18020 cutA; glyceraldehyde dehydrogenase large subunit [EC:1.2.99.8]
      K18021 cutB; glyceraldehyde dehydrogenase medium subunit [EC:1.2.99.8]
      K18022 cutC; glyceraldehyde dehydrogenase small subunit [EC:1.2.99.8]
    1.2.99.10 4,4'-diapolycopenoate synthase
      K22445 ald, crtNc; 4,4'-diapolycopenoate synthase [EC:1.2.99.10]
      K25072 crtNc, aldH; 4,4'-diapolycopenoate synthase / 4,4'-diaponeurosporenal dehydrogenase [EC:1.2.99.10 1.2.99.-]
    1.2.99.11 2-hydroxy-3-oxopropanoyl-[acyl-carrier-protein] 3-hydroxylase
      K16026 asm15, fkbI; 2-hydroxy-3-oxopropanoyl-[acyl-carrier-protein] 3-hydroxylase [EC:1.2.99.11]
1.3 Acting on the CH-CH group of donors
  1.3.1 With NAD+ or NADP+ as acceptor
    1.3.1.1 dihydropyrimidine dehydrogenase (NAD+)
      K17722 preT; dihydropyrimidine dehydrogenase (NAD+) subunit PreT [EC:1.3.1.1]
      K17723 preA; dihydropyrimidine dehydrogenase (NAD+) subunit PreA [EC:1.3.1.1]
    1.3.1.2 dihydropyrimidine dehydrogenase (NADP+)
      K00207 DPYD; dihydropyrimidine dehydrogenase (NADP+) [EC:1.3.1.2]
    1.3.1.3 Delta4-3-oxosteroid 5beta-reductase
      K00251 AKR1D1; 3-oxo-5-beta-steroid 4-dehydrogenase [EC:1.3.1.3]
      K22419 VEP1; Delta4-3-oxosteroid 5beta-reductase [EC:1.3.1.3]
    1.3.1.5 cucurbitacin Delta23-reductase
    1.3.1.6 fumarate reductase (NADH)
      K18556 frdA; NADH-dependent fumarate reductase subunit A [EC:1.3.1.6]
      K18557 frdB; NADH-dependent fumarate reductase subunit B [EC:1.3.1.6]
      K28482 frd; fumarate reductase (NADH) [EC:1.3.1.6]
    1.3.1.7 meso-tartrate dehydrogenase
    1.3.1.8 acyl-CoA dehydrogenase (NADP+)
    1.3.1.9 enoyl-[acyl-carrier-protein] reductase (NADH)
      K00208 fabI; enoyl-[acyl-carrier protein] reductase I [EC:1.3.1.9 1.3.1.10]
      K00209 fabV, ter; enoyl-[acyl-carrier protein] reductase / trans-2-enoyl-CoA reductase (NAD+) [EC:1.3.1.9 1.3.1.44]
      K02371 fabK; enoyl-[acyl-carrier protein] reductase II [EC:1.3.1.9]
    1.3.1.10 enoyl-[acyl-carrier-protein] reductase (NADPH, Si-specific)
      K00208 fabI; enoyl-[acyl-carrier protein] reductase I [EC:1.3.1.9 1.3.1.10]
    1.3.1.11 2-coumarate reductase
    1.3.1.12 prephenate dehydrogenase
      K00220 tyrC; cyclohexadieny/prephenate dehydrogenase [EC:1.3.1.43 1.3.1.12]
      K04517 tyrA2; prephenate dehydrogenase [EC:1.3.1.12]
      K14187 tyrA; chorismate mutase / prephenate dehydrogenase [EC:5.4.99.5 1.3.1.12]
      K24018 K24018; cyclohexadieny/prephenate dehydrogenase / 3-phosphoshikimate 1-carboxyvinyltransferase [EC:1.3.1.43 1.3.1.12 2.5.1.19]
    1.3.1.13 prephenate dehydrogenase (NADP+)
      K00211 TYR1; prephenate dehydrogenase (NADP+) [EC:1.3.1.13]
    1.3.1.14 dihydroorotate dehydrogenase (NAD+)
      K17828 pyrDI; dihydroorotate dehydrogenase (NAD+) catalytic subunit [EC:1.3.1.14]
    1.3.1.15 dihydroorotate dehydrogenase (NADP+)
    1.3.1.16 beta-nitroacrylate reductase
    1.3.1.17 3-methyleneoxindole reductase
    1.3.1.18 kynurenate-7,8-dihydrodiol dehydrogenase
    1.3.1.19 cis-1,2-dihydrobenzene-1,2-diol dehydrogenase
      K16269 todD, tcbB; cis-1,2-dihydrobenzene-1,2-diol/chlorobenzene dihydrodiol dehydrogenase [EC:1.3.1.19 1.3.1.119]
    1.3.1.20 trans-1,2-dihydrobenzene-1,2-diol dehydrogenase
      K00078 DHDH; dihydrodiol dehydrogenase / D-xylose 1-dehydrogenase (NADP) [EC:1.3.1.20 1.1.1.179]
      K00212 AKR1C1; 20alpha/3alpha-hydroxysteroid dehydrogenase / dihydrodiol dehydrogenase [EC:1.1.1.149 1.1.1.357 1.3.1.20]
    1.3.1.21 7-dehydrocholesterol reductase
      K00213 DHCR7; 7-dehydrocholesterol reductase [EC:1.3.1.21]
    1.3.1.22 3-oxo-5alpha-steroid 4-dehydrogenase (NADP+)
      K09591 DET2; steroid 5-alpha-reductase [EC:1.3.1.22]
      K12343 SRD5A1; 3-oxo-5-alpha-steroid 4-dehydrogenase 1 [EC:1.3.1.22]
      K12344 SRD5A2; 3-oxo-5-alpha-steroid 4-dehydrogenase 2 [EC:1.3.1.22]
      K12345 SRD5A3; 3-oxo-5-alpha-steroid 4-dehydrogenase 3 / polyprenol reductase [EC:1.3.1.22 1.3.1.94]
    1.3.1.24 biliverdin reductase
      K00214 BLVRA, bvdR; biliverdin reductase [EC:1.3.1.24]
      K05901 BLVRB; biliverdin reductase / flavin reductase [EC:1.3.1.24 1.5.1.30]
    1.3.1.25 1,6-dihydroxycyclohexa-2,4-diene-1-carboxylate dehydrogenase
      K05783 benD-xylL; dihydroxycyclohexadiene carboxylate dehydrogenase [EC:1.3.1.25 1.3.1.-]
    1.3.1.27 2-hexadecenal reductase
    1.3.1.28 2,3-dihydro-2,3-dihydroxybenzoate dehydrogenase
      K00216 entA; 2,3-dihydro-2,3-dihydroxybenzoate dehydrogenase [EC:1.3.1.28]
    1.3.1.29 cis-1,2-dihydro-1,2-dihydroxynaphthalene dehydrogenase
      K14582 nahB, doxE; cis-1,2-dihydro-1,2-dihydroxynaphthalene/dibenzothiophene dihydrodiol dehydrogenase [EC:1.3.1.29 1.3.1.60]
    1.3.1.31 2-enoate reductase
      K10797 enr; 2-enoate reductase [EC:1.3.1.31]
    1.3.1.32 maleylacetate reductase
      K00217 E1.3.1.32; maleylacetate reductase [EC:1.3.1.32]
    1.3.1.33 protochlorophyllide reductase
      K00218 por; protochlorophyllide reductase [EC:1.3.1.33]
    1.3.1.34 2,4-dienoyl-CoA reductase [(2E)-enoyl-CoA-producing]
      K00219 fadH; 2,4-dienoyl-CoA reductase (NADPH2) [EC:1.3.1.34]
    1.3.1.36 geissoschizine dehydrogenase
      K23493 GS; geissoschizine synthase [EC:1.3.1.36]
    1.3.1.37 cis-2-enoyl-CoA reductase (NADPH)
    1.3.1.38 trans-2-enoyl-CoA reductase (NADPH)
      K07512 MECR, NRBF1; mitochondrial enoyl-[acyl-carrier protein] reductase / trans-2-enoyl-CoA reductase [EC:1.3.1.- 1.3.1.38]
      K07753 PECR; peroxisomal trans-2-enoyl-CoA reductase [EC:1.3.1.38]
    1.3.1.39 enoyl-[acyl-carrier-protein] reductase (NADPH, Re-specific)
    1.3.1.40 2-hydroxy-6-oxo-6-phenylhexa-2,4-dienoate reductase
    1.3.1.41 xanthommatin reductase
    1.3.1.42 12-oxophytodienoate reductase
      K05894 OPR; 12-oxophytodienoic acid reductase [EC:1.3.1.42]
    1.3.1.43 arogenate dehydrogenase
      K00220 tyrC; cyclohexadieny/prephenate dehydrogenase [EC:1.3.1.43 1.3.1.12]
      K24018 K24018; cyclohexadieny/prephenate dehydrogenase / 3-phosphoshikimate 1-carboxyvinyltransferase [EC:1.3.1.43 1.3.1.12 2.5.1.19]
    1.3.1.44 trans-2-enoyl-CoA reductase (NAD+)
      K00209 fabV, ter; enoyl-[acyl-carrier protein] reductase / trans-2-enoyl-CoA reductase (NAD+) [EC:1.3.1.9 1.3.1.44]
    1.3.1.45 2'-hydroxyisoflavone reductase
      K05281 IFR; 2'-hydroxyisoflavone reductase [EC:1.3.1.45]
    1.3.1.46 biochanin-A reductase
    1.3.1.47 alpha-santonin 1,2-reductase
    1.3.1.48 13,14-dehydro-15-oxoprostaglandin 13-reductase
      K07119 PTGR3, ZADH2; prostaglandin reductase 3 [EC:1.3.1.48]
      K13948 PTGR1, LTB4DH; prostaglandin reductase 1 [EC:1.3.1.74 1.3.1.48]
      K13949 PTGR2, ZADH1; prostaglandin reductase 2 [EC:1.3.1.48]
    1.3.1.49 cis-3,4-dihydrophenanthrene-3,4-diol dehydrogenase
      K18257 phdE; cis-3,4-dihydrophenanthrene-3,4-diol dehydrogenase [EC:1.3.1.49]
    1.3.1.51 2'-hydroxydaidzein reductase
    1.3.1.53 (3S,4R)-3,4-dihydroxycyclohexa-1,5-diene-1,4-dicarboxylate dehydrogenase
      K18076 tphB; 1,2-dihydroxy-3,5-cyclohexadiene-1,4-dicarboxylate dehydrogenase [EC:1.3.1.53]
    1.3.1.54 precorrin-6A reductase
      K05895 cobK-cbiJ; precorrin-6A/cobalt-precorrin-6A reductase [EC:1.3.1.54 1.3.1.106]
    1.3.1.56 cis-2,3-dihydrobiphenyl-2,3-diol dehydrogenase
      K08690 bphB; cis-2,3-dihydrobiphenyl-2,3-diol dehydrogenase [EC:1.3.1.56]
    1.3.1.57 phloroglucinol reductase
    1.3.1.58 2,3-dihydroxy-2,3-dihydro-p-cumate dehydrogenase
      K10620 cmtB; 2,3-dihydroxy-2,3-dihydro-p-cumate dehydrogenase [EC:1.3.1.58]
    1.3.1.60 dibenzothiophene dihydrodiol dehydrogenase
      K14582 nahB, doxE; cis-1,2-dihydro-1,2-dihydroxynaphthalene/dibenzothiophene dihydrodiol dehydrogenase [EC:1.3.1.29 1.3.1.60]
    1.3.1.62 pimeloyl-CoA dehydrogenase
      K04118 pimC; pimeloyl-CoA dehydrogenase large subunit [EC:1.3.1.62]
      K28556 pimD; pimeloyl-CoA dehydrogenase small subunit [EC:1.3.1.62]
    1.3.1.64 phthalate 4,5-cis-dihydrodiol dehydrogenase
      K18067 pht4; phthalate 4,5-cis-dihydrodiol dehydrogenase [EC:1.3.1.64]
    1.3.1.65 5,6-dihydroxy-3-methyl-2-oxo-1,2,5,6-tetrahydroquinoline dehydrogenase
    1.3.1.66 cis-dihydroethylcatechol dehydrogenase
    1.3.1.67 cis-1,2-dihydroxy-4-methylcyclohexa-3,5-diene-1-carboxylate dehydrogenase
    1.3.1.68 1,2-dihydroxy-6-methylcyclohexa-3,5-dienecarboxylate dehydrogenase
    1.3.1.69 zeatin reductase
    1.3.1.70 Delta14-sterol reductase
      K00222 TM7SF2, ERG24; Delta14-sterol reductase [EC:1.3.1.70]
      K19532 LBR; Delta14-sterol reductase (lamin-B receptor) [EC:1.3.1.70]
    1.3.1.71 Delta24(241)-sterol reductase
      K00223 ERG4; Delta24(24(1))-sterol reductase [EC:1.3.1.71]
    1.3.1.72 Delta24-sterol reductase
      K09828 DHCR24, DWF1; Delta24-sterol reductase [EC:1.3.1.72 1.3.1.-]
    1.3.1.73 1,2-dihydrovomilenine 19,20-reductase
      K27778 DHVR, RR4; 1,2-dihydrovomilenine 19,20-reductase [EC:1.3.1.73]
    1.3.1.74 2-alkenal reductase [NAD(P)+]
      K08070 E1.3.1.74; 2-alkenal reductase [EC:1.3.1.74]
      K13948 PTGR1, LTB4DH; prostaglandin reductase 1 [EC:1.3.1.74 1.3.1.48]
    1.3.1.75 3,8-divinyl protochlorophyllide a 8-vinyl-reductase (NADPH)
      K19073 DVR; divinyl chlorophyllide a 8-vinyl-reductase [EC:1.3.1.75]
    1.3.1.76 precorrin-2 dehydrogenase
      K02302 cysG; uroporphyrin-III C-methyltransferase / precorrin-2 dehydrogenase / sirohydrochlorin ferrochelatase [EC:2.1.1.107 1.3.1.76 4.99.1.4]
      K02304 MET8; precorrin-2 dehydrogenase / sirohydrochlorin ferrochelatase [EC:1.3.1.76 4.99.1.4]
      K24866 sirC; precorrin-2 dehydrogenase [EC:1.3.1.76]
    1.3.1.77 anthocyanidin reductase [(2R,3R)-flavan-3-ol-forming]
      K08695 ANR; anthocyanidin reductase [EC:1.3.1.77]
    1.3.1.78 arogenate dehydrogenase (NADP+)
      K15226 tyrAa; arogenate dehydrogenase (NADP+) [EC:1.3.1.78]
      K15227 TYRAAT; arogenate dehydrogenase (NADP+), plant [EC:1.3.1.78]
    1.3.1.79 arogenate dehydrogenase [NAD(P)+]
    1.3.1.81 (+)-pulegone reductase
      K15092 E1.3.1.81; (+)-pulegone reductase [EC:1.3.1.81]
    1.3.1.82 (-)-isopiperitenone reductase
      K15091 E1.3.1.82; (-)-isopiperitenone reductase [EC:1.3.1.82]
    1.3.1.83 geranylgeranyl diphosphate reductase
      K10960 chlP, bchP; geranylgeranyl diphosphate/geranylgeranyl-bacteriochlorophyllide a reductase [EC:1.3.1.83 1.3.1.111]
    1.3.1.84 acrylyl-CoA reductase (NADPH)
      K14469 K14469; acrylyl-CoA reductase (NADPH) / 3-hydroxypropionyl-CoA dehydratase / 3-hydroxypropionyl-CoA synthetase [EC:1.3.1.84 4.2.1.116 6.2.1.36]
      K15020 K15020; acryloyl-coenzyme A reductase [EC:1.3.1.84]
    1.3.1.85 crotonyl-CoA carboxylase/reductase
      K14446 ccr; crotonyl-CoA carboxylase/reductase [EC:1.3.1.85]
    1.3.1.86 crotonyl-CoA reductase
      K17829 ccrA; crotonyl-CoA reductase [EC:1.3.1.86]
    1.3.1.87 3-(cis-5,6-dihydroxycyclohexa-1,3-dien-1-yl)propanoate dehydrogenase
      K05711 hcaB; 2,3-dihydroxy-2,3-dihydrophenylpropionate dehydrogenase [EC:1.3.1.87]
    1.3.1.88 tRNA-dihydrouridine16/17 synthase [NAD(P)+]
      K05542 DUS1; tRNA-dihydrouridine synthase 1 [EC:1.3.1.88]
    1.3.1.89 tRNA-dihydrouridine47 synthase [NAD(P)+]
      K05544 DUS3; tRNA-dihydrouridine synthase 3 [EC:1.3.1.89]
    1.3.1.90 tRNA-dihydrouridine20a/20b synthase [NAD(P)+]
      K05545 DUS4; tRNA-dihydrouridine synthase 4 [EC:1.3.1.90]
    1.3.1.91 tRNA-dihydrouridine20 synthase [NAD(P)+]
      K05543 DUS2; tRNA-dihydrouridine synthase 2 [EC:1.3.1.91]
    1.3.1.92 artemisinic aldehyde Delta11(13)-reductase
      K21838 DBR2; artemisinic aldehyde Delta11(13)-reductase [EC:1.3.1.92]
    1.3.1.93 very-long-chain enoyl-CoA reductase
      K10258 TER, TSC13, CER10; very-long-chain enoyl-CoA reductase [EC:1.3.1.93]
    1.3.1.94 polyprenal reductase
      K12345 SRD5A3; 3-oxo-5-alpha-steroid 4-dehydrogenase 3 / polyprenol reductase [EC:1.3.1.22 1.3.1.94]
    1.3.1.95 acrylyl-CoA reductase (NADH)
      K20143 acrC; acrylyl-CoA reductase (NADH) [EC:1.3.1.95]
    1.3.1.96 Botryococcus squalene synthase
      K21149 SSL-2; botryococcus squalene synthase [EC:1.3.1.96]
    1.3.1.97 botryococcene synthase
      K21150 SSL-3; botryococcene synthase [EC:1.3.1.97]
    1.3.1.98 UDP-N-acetylmuramate dehydrogenase
      K00075 murB; UDP-N-acetylmuramate dehydrogenase [EC:1.3.1.98]
    1.3.1.100 chanoclavine-I aldehyde reductase
      K19182 FGAOX3; chanoclavine-I aldehyde reductase [EC:1.3.1.100]
    1.3.1.101 2,3-bis-O-geranylgeranyl-sn-glycerol 1-phosphate reductase [NAD(P)H]
      K17830 GGR; digeranylgeranylglycerophospholipid reductase [EC:1.3.1.101 1.3.7.11]
    1.3.1.102 2-alkenal reductase (NADP+)
      K19825 DBR; 2-alkenal reductase (NADP+) [EC:1.3.1.102]
    1.3.1.103 2-haloacrylate reductase
      K21839 caa43; 2-haloacrylate reductase [EC:1.3.1.103]
    1.3.1.104 enoyl-[acyl-carrier-protein] reductase (NADPH)
      K10780 fabL; enoyl-[acyl-carrier protein] reductase III [EC:1.3.1.104]
    1.3.1.105 2-methylene-furan-3-one reductase
      K18980 EO, FaQR; 2-methylene-furan-3-one reductase [EC:1.3.1.105]
    1.3.1.106 cobalt-precorrin-6A reductase
      K05895 cobK-cbiJ; precorrin-6A/cobalt-precorrin-6A reductase [EC:1.3.1.54 1.3.1.106]
    1.3.1.107 sanguinarine reductase
      K20145 SARED1; sanguinarine reductase [EC:1.3.1.107]
    1.3.1.108 caffeoyl-CoA reductase
      K22430 carC; caffeyl-CoA reductase-Etf complex subunit CarC [EC:1.3.1.108]
      K22431 carD; caffeyl-CoA reductase-Etf complex subunit CarD [EC:1.3.1.108]
      K22432 carE; caffeyl-CoA reductase-Etf complex subunit CarE [EC:1.3.1.108]
    1.3.1.109 butanoyl-CoA dehydrogenase complex (NAD+, ferredoxin)
    1.3.1.111 geranylgeranyl-bacteriochlorophyllide a reductase
      K10960 chlP, bchP; geranylgeranyl diphosphate/geranylgeranyl-bacteriochlorophyllide a reductase [EC:1.3.1.83 1.3.1.111]
    1.3.1.112 anthocyanidin reductase [(2S)-flavan-3-ol-forming]
      K21102 ANR; anthocyanidin reductase [(2S)-flavan-3-ol-forming] [EC:1.3.1.112]
    1.3.1.113 (4-alkanoyl-5-oxo-2,5-dihydrofuran-3-yl)methyl phosphate reductase
      K22462 bprA; (4-alkanoyl-5-oxo-2,5-dihydrofuran-3-yl)methyl phosphate reductase [EC:1.3.1.113]
    1.3.1.114 3-dehydro-bile acid Delta4,6-reductase
      K07007 baiN; 3-dehydro-bile acid Delta4,6-reductase [EC:1.3.1.114]
    1.3.1.115 3-oxocholoyl-CoA 4-desaturase
      K15870 baiCD; 3-oxocholoyl-CoA 4-desaturase [EC:1.3.1.115]
    1.3.1.116 7beta-hydroxy-3-oxochol-24-oyl-CoA 4-desaturase
      K15873 baiH; 7beta-hydroxy-3-oxochol-24-oyl-CoA 4-desaturase [EC:1.3.1.116]
    1.3.1.117 hydroxycinnamoyl-CoA reductase
    1.3.1.118 meromycolic acid enoyl-[acyl-carrier-protein] reductase
      K11611 inhA; meromycolic acid enoyl-[acyl-carrier protein] reductase [EC:1.3.1.118]
    1.3.1.119 chlorobenzene dihydrodiol dehydrogenase
      K16269 todD, tcbB; cis-1,2-dihydrobenzene-1,2-diol/chlorobenzene dihydrodiol dehydrogenase [EC:1.3.1.19 1.3.1.119]
    1.3.1.120 cyclohexane-1-carbonyl-CoA reductase (NADP+)
      K23738 chcA; cyclohexane-1-carbonyl-CoA reductase (NADP+) [EC:1.3.1.120]
    1.3.1.121 4-amino-4-deoxyprephenate dehydrogenase
      K24002 cmlC, papC; 4-amino-4-deoxyprephenate dehydrogenase [EC:1.3.1.121]
    1.3.1.122 (S)-8-oxocitronellyl enol synthase
      K20144 CrISY; (S)-8-oxocitronellyl enol synthase [EC:1.3.1.122]
    1.3.1.123 8-oxogeranial reductase
      K23968 AmiISY; 8-oxogeranial reductase [EC:1.3.1.123]
    1.3.1.124 2,4-dienoyl-CoA reductase [(3E)-enoyl-CoA-producing]
      K13236 DECR1; 2,4-dienoyl-CoA reductase [(3E)-enoyl-CoA-producing], mitochondrial [EC:1.3.1.124]
      K13237 DECR2, SPS19; 2,4-dienoyl-CoA reductase [(3E)-enoyl-CoA-producing], peroxisomal [EC:1.3.1.124]
    1.3.1.125 acrylate reductase
      K26355 ard; acrylate reductase [EC:1.3.1.125]
    1.3.1.126 2-epi-5-epi-valiolone dehydrogenase
      K27180 K27180; 2-epi-5-epi-valiolone dehydrogenase / demethylgadusol O-methyltransferase [EC:1.3.1.126 2.1.1.391]
    1.3.1.128 precondylocarpine acetate reductase
      K27793 DPAS; dihydroprecondylocarpine acetate synthase [EC:1.3.1.128]
    1.3.1.129 (2E)-2-enoyl-CoA carboxylase/reductase
      K28720 divR, revT, salG; (2E)-2-enoyl-CoA carboxylase/reductase [EC:1.3.1.129]
    1.3.1.130 hydroxycinnamate reductase
      K29169 hcrB, crdB; hydroxycinnamate reductase subunit B [EC:1.3.1.130]
      K29170 hcrF; hydroxycinnamate reductase [EC:1.3.1.130]
    1.3.1.131 vinylphenol reductase
      K29167 VPR; vinylphenol reductase [EC:1.3.1.131]
  1.3.2 With a cytochrome as acceptor
    1.3.2.3 L-galactonolactone dehydrogenase
      K00225 GLDH; L-galactono-1,4-lactone dehydrogenase [EC:1.3.2.3]
    1.3.2.4 fumarate reductase (cytochrome)
      K26318 fccA, fcc3; fumarate reductase (cytochrome) [EC:1.3.2.4]
  1.3.3 With oxygen as acceptor
    1.3.3.3 coproporphyrinogen oxidase
      K00228 CPOX, hemF; coproporphyrinogen III oxidase [EC:1.3.3.3]
    1.3.3.4 protoporphyrinogen oxidase
      K00231 PPOX, hemY; protoporphyrinogen/coproporphyrinogen III oxidase [EC:1.3.3.4 1.3.3.15]
    1.3.3.5 bilirubin oxidase
      K08100 E1.3.3.5; bilirubin oxidase [EC:1.3.3.5]
    1.3.3.6 acyl-CoA oxidase
      K00232 ACOX1_3, POX1; acyl-CoA oxidase [EC:1.3.3.6]
    1.3.3.7 dihydrouracil oxidase
    1.3.3.8 tetrahydroberberine oxidase
      K22089 STOX, DBOX; tetrahydroprotoberberine oxidase [EC:1.3.3.8]
    1.3.3.10 tryptophan alpha,beta-oxidase
    1.3.3.11 pyrroloquinoline-quinone synthase
      K06137 pqqC; pyrroloquinoline-quinone synthase [EC:1.3.3.11]
    1.3.3.12 L-galactonolactone oxidase
    1.3.3.13 albonoursin synthase
      K21375 albA; albonoursin synthase [EC:1.3.3.13]
    1.3.3.14 aclacinomycin-A oxidase
      K15949 aknOx; aclacinomycin-N/aclacinomycin-A oxidase [EC:1.1.3.45 1.3.3.14]
    1.3.3.15 coproporphyrinogen III oxidase (coproporphyrin-forming)
      K00231 PPOX, hemY; protoporphyrinogen/coproporphyrinogen III oxidase [EC:1.3.3.4 1.3.3.15]
    1.3.3.16 oxazoline dehydrogenase
      K05897 patGox; oxazoline/thiazoline dehydrogenase [EC:1.3.3.16]
      K24454 patG; thiazoline dehydrogenase / protease [EC:1.3.3.16 3.4.-.-]
    1.3.3.17 benzylmalonyl-CoA dehydrogenase
      K25759 iaaF; benzylmalonyl-CoA dehydrogenase [EC:1.3.3.17]
    1.3.3.18 5-bromoskatole synthase
      K28725 sktA; 5-bromoskatole synthase [EC:1.3.3.18]
    1.3.3.19 N-acyl-aromatic-amino-acid desaturase
      K29148 tyzC; N-acyl-aromatic-amino-acid desaturase [EC:1.3.3.19]
      K29149 trzS; N-acyl-aromatic-amino-acid desaturase [EC:1.3.3.19]
      K29150 oxzB; N-acyl-aromatic-amino-acid desaturase [EC:1.3.3.19]
  1.3.4 With a disulfide as acceptor
    1.3.4.1 fumarate reductase (CoM/CoB)
      K18209 tfrA; fumarate reductase (CoM/CoB) subunit A [EC:1.3.4.1]
      K18210 tfrB; fumarate reductase (CoM/CoB) subunit B [EC:1.3.4.1]
  1.3.5 With a quinone or related compound as acceptor
    1.3.5.1 succinate dehydrogenase
      K00233 frdA, fdrA; succinate dehydrogenase flavoprotein subunit [EC:1.3.5.1 7.1.1.12]
      K00234 SDHA, SDH1; succinate dehydrogenase (ubiquinone) flavoprotein subunit [EC:1.3.5.1]
      K00235 SDHB, SDH2; succinate dehydrogenase (ubiquinone) iron-sulfur subunit [EC:1.3.5.1]
      K00239 sdhA, frdA; succinate dehydrogenase flavoprotein subunit [EC:1.3.5.1]
      K00240 sdhB, frdB; succinate dehydrogenase iron-sulfur subunit [EC:1.3.5.1]
      K00244 frdA; succinate dehydrogenase flavoprotein subunit [EC:1.3.5.1]
      K00245 frdB; succinate dehydrogenase iron-sulfur subunit [EC:1.3.5.1]
      K25995 frdB, fdrB; succinate dehydrogenase iron-sulfur subunit [EC:1.3.5.1 7.1.1.12]
    1.3.5.2 dihydroorotate dehydrogenase (quinone)
      K00254 DHODH, pyrD; dihydroorotate dehydrogenase [EC:1.3.5.2]
    1.3.5.3 protoporphyrinogen IX dehydrogenase (quinone)
      K00230 hemG; menaquinone-dependent protoporphyrinogen oxidase [EC:1.3.5.3]
    1.3.5.5 15-cis-phytoene desaturase
      K02293 PDS, crtP; 15-cis-phytoene desaturase [EC:1.3.5.5]
    1.3.5.6 9,9'-dicis-zeta-carotene desaturase
      K00514 ZDS, crtQ; zeta-carotene desaturase [EC:1.3.5.6]
  1.3.7 With an iron-sulfur protein as acceptor
    1.3.7.1 6-hydroxynicotinate reductase
      K20449 hnr; 6-hydroxynicotinate reductase [EC:1.3.7.1]
    1.3.7.2 15,16-dihydrobiliverdin:ferredoxin oxidoreductase
      K05369 pebA; 15,16-dihydrobiliverdin:ferredoxin oxidoreductase [EC:1.3.7.2]
    1.3.7.3 phycoerythrobilin:ferredoxin oxidoreductase
      K05370 pebB; phycoerythrobilin:ferredoxin oxidoreductase [EC:1.3.7.3]
    1.3.7.4 phytochromobilin:ferredoxin oxidoreductase
      K08101 HY2; phytochromobilin:ferredoxin oxidoreductase [EC:1.3.7.4]
    1.3.7.5 phycocyanobilin:ferredoxin oxidoreductase
      K05371 pcyA; phycocyanobilin:ferredoxin oxidoreductase [EC:1.3.7.5]
    1.3.7.6 phycoerythrobilin synthase
      K21796 pebS; Prochlorococcus phage phycoerythrobilin synthase [EC:1.3.7.6]
    1.3.7.7 ferredoxin:protochlorophyllide reductase (ATP-dependent)
      K04037 chlL; light-independent protochlorophyllide reductase subunit L [EC:1.3.7.7]
      K04038 chlN; light-independent protochlorophyllide reductase subunit N [EC:1.3.7.7]
      K04039 chlB; light-independent protochlorophyllide reductase subunit B [EC:1.3.7.7]
    1.3.7.8 benzoyl-CoA reductase
      K04112 bcrC, badD; benzoyl-CoA reductase subunit C [EC:1.3.7.8]
      K04113 bcrB, badE; benzoyl-CoA reductase subunit B [EC:1.3.7.8]
      K04114 bcrA, badF; benzoyl-CoA reductase subunit A [EC:1.3.7.8]
      K04115 bcrD, badG; benzoyl-CoA reductase subunit D [EC:1.3.7.8]
    1.3.7.11 2,3-bis-O-geranylgeranyl-sn-glycero-phospholipid reductase
      K17830 GGR; digeranylgeranylglycerophospholipid reductase [EC:1.3.1.101 1.3.7.11]
    1.3.7.12 red chlorophyll catabolite reductase
      K13545 RCCR, ACD2; red chlorophyll catabolite reductase [EC:1.3.7.12]
    1.3.7.13 3,8-divinyl protochlorophyllide a 8-vinyl-reductase (ferredoxin)
      K21231 bciB; 3,8-divinyl protochlorophyllide a 8-vinyl-reductase (ferredoxin) [EC:1.3.7.13]
    1.3.7.14 3,8-divinyl chlorophyllide a reductase
      K11333 bchX; 3,8-divinyl chlorophyllide a/chlorophyllide a reductase subunit X [EC:1.3.7.14 1.3.7.15]
      K11334 bchY; 3,8-divinyl chlorophyllide a/chlorophyllide a reductase subunit Y [EC:1.3.7.14 1.3.7.15]
      K11335 bchZ; 3,8-divinyl chlorophyllide a/chlorophyllide a reductase subunit Z [EC:1.3.7.14 1.3.7.15]
    1.3.7.15 chlorophyllide a reductase
      K11333 bchX; 3,8-divinyl chlorophyllide a/chlorophyllide a reductase subunit X [EC:1.3.7.14 1.3.7.15]
      K11334 bchY; 3,8-divinyl chlorophyllide a/chlorophyllide a reductase subunit Y [EC:1.3.7.14 1.3.7.15]
      K11335 bchZ; 3,8-divinyl chlorophyllide a/chlorophyllide a reductase subunit Z [EC:1.3.7.14 1.3.7.15]
  1.3.8 With a flavin as acceptor
    1.3.8.1 short-chain acyl-CoA dehydrogenase
      K00248 ACADS, bcd; butyryl-CoA dehydrogenase [EC:1.3.8.1]
    1.3.8.2 4,4'-diapophytoene desaturase (4,4'-diapolycopene-forming)
      K10209 crtN; 4,4'-diapophytoene desaturase [EC:1.3.8.2]
    1.3.8.3 (R)-benzylsuccinyl-CoA dehydrogenase
      K07545 bbsG; (R)-benzylsuccinyl-CoA dehydrogenase [EC:1.3.8.3]
